Biosynthesis of E-series 18(S)-resolvins

Organism: Homo sapiens
Source: Reactome R-HSA-9018896; GO: long-chain fatty acid biosynthetic process (GO:0042759)

Parent pathway: Biosynthesis of EPA-derived SPMs

Eicosapentaenoic acid (EPA), a major ω-3 polyunsaturated fatty acid (PUFA) found in fish oil is the source of E-series resolvins, one of the specialized proresolving mediators (SPMs) that show potent anti-inflammatory and pro-resolving actions (Molfino et al. 2017, Calder 2017). The initial transformation of EPA can be mediated by either cytochrome P450s and/or aspirin-acetylated cyclooxygenase-2, resulting in stereospecific formation of 18(R)- and 18(S) E-resolvins. Combinations of oxidation, reduction and hydrolysis reactions determine the type of E-resolvin formed (RvE1, RvE2 or RvE3) (Serhan & Petasis 2011). Aspirin acetylation of cyclooxygenase isoforms results in changed activities. Acetylation of cyclooxygenase-1 results in its inhibition and thereby halting production of inflammatory mediators. However, acetylation of cyclooxygenase-2 transforms its enzyme activity from a cyclooxygenase to a lipoxygenase, thereby blocking prostaglandin biosynthesis and, additionally, initiating the production of SPMs (Arita et al. 2005, Kyriakopoulos et al. 2017). The biosynthesis of 18(S) E-resolvins is described here.
References, PMID: 28694914, 28573063, 16112645, 21766791, 28900017

Steps in order:

(1) CYP monooxygenates EPA to 18(S)-HpEPE
The same cytochrome P450 (CYP) isoforms that metabolise the ω-6 polyunsaturated fatty acid (PUFA) arachidonic acid (AA) accept the ω-3 PUFAs eicosapentaenoic acid (EPA) and docosahexaenoic acid (DHA) as efficient alternative substrates (Arnold et al. 2010a). Several human CYPs are thought to oxidise EPA to 18(S)-hydroperoxyeicosapentaenoic acid (18(S)-HpEPE) although the exact CYP enzymes involved are not known (Arnold et al. 2010b, Weylandt et al. 2012). Microbial CYPs can generate 18-HEPE from EPA (Serhan et al. 2000) that can be converted by human PMNs to RvE1 and RvE2 (Arita et al. 2005). The microbial content in the local environment can therefore, also be a critical factor in the production of E-series resolvins in vivo in humans.
Reaction: NADPH + EPA + O2 + H+ -> 18(S)-HpEPE + NADP+
Location: cytosol
Catalysed by: CYP [endoplasmic reticulum membrane], monooxygenase activity
Where:
  EPA = all-cis-5,8,11,14,17-icosapentaenoate
  18(S)-HpEPE = (18S)-hydroperoxyicosapentaenoic acid
References, PMID: 22326554, 20631419, 16112645, 20732876
Leads to: step 2

(2) GPX4-2 reduces 18(S)-HpEPE to 18(S)-HEPE
In PMNs, cytosolic phospholipid hydroperoxide glutathione peroxidase (GPX4 isoform 2, GPX4-2) (Yagi et al. 1996) is a likely candidate for the reduction of organic hydroperoxides such as 18(S)-HpEPE to 18(S)-hydroxyeicosapentaenoic acid (18(S)-HEPE) (Han et al. 2013) using glutathione (GSH) as an electron donor (Brigelius-Flohe & Maiorino 2013).
Reaction: 18(S)-HpEPE + 2 GSH -> GSSG + 18(S)-HEPE + H2O
Location: cytosol
Catalysed by: GPX4-2, phospholipid-hydroperoxide glutathione peroxidase activity (EC 1.11.1.12)
Where:
  GSH = glutathionate(1-)
  GSSG = glutathione disulfide(2-)
References, PMID: 24170573, 23201771, 8605014
Follows, from another pathway: Ac-PTGS2 dimer oxidises EPA to 18(R)-HpEPE or 18(S)-HpEPE (in Biosynthesis of EPA-derived SPMs)
Leads to: step 3, step 9

(3) ALOX5 oxidises 18(S)-HEPE to 5(S)-Hp-18(S)-HEPE
Unlike resolvin E3, which is biosynthesised in eosinophils or resident macrophages via the 15-lipoxygenase (ALOX15) pathway, resolvins E1 and E2 are biosynthesised by neutrophils via the 5-lipoxygenase pathway. In neutrophils, ALOX5 oxidises 18(S)-hydroxyeicosapentaenoic acid (18(S)-HEPE) to 5(S)-hydroperoxy-18(S)-hydroxyeicosapentaenoic acid (5(S)-Hp-18(S)-HEPE) (Tjonahen et al. 2006, Oh et al. 2012).
Reaction: O2 + 18(S)-HEPE -> 5(S)-Hp-18(S)-HEPE
Location: cytosol
Catalysed by: ALOX5(1-674), oxidoreductase activity, acting on single donors with incorporation of molecular oxygen (EC 1.13)
Where:
  5(S)-Hp-18(S)-HEPE = (5S)-hydroperoxy-(18S)-hydroxy-(6E,8Z,11Z,14Z,16E)-icosapentaenoate
References, PMID: 17114001, 22450811
Leads to: step 4, step 8

(4) ALOX5 oxidises 5(S)-Hp-18(S)-HEPE to 5S,6S-epoxy-18(S)-HEPE
In neutrophils, 5-lipoxygenase (ALOX5) can mediate the insertion of molecular oxygen into 5(S)-hydroperoxy-18(S)-hydroxyeicosapentaenoic acid (5(S)-Hp-18(S)-HEPE) to form 5S,6S-epoxy-18(S)-HEPE which is essential for 18(S)-resolvin E1 biosynthesis (Tjonahen et al. 2006, Oh et al. 2012).
Reaction: O2 + 5(S)-Hp-18(S)-HEPE -> 5(S)6-epoxy-18S-HEPE
Location: cytosol
Catalysed by: ALOX5(1-674), oxidoreductase activity, acting on single donors with incorporation of molecular oxygen (EC 1.13)
References, PMID: 17114001, 22450811
Leads to: step 5

(5) LTA4H:Zn2+ hydrolyses 5S,6S-epoxy-18(S)-HEPE to 18(S)-RvE1
Leukotriene A4 hydrolase (LTA4H) is a monomeric, soluble enzyme that uses a Zn2+ cofactor to catalyse the hydrolysis of the allylic epoxide leukotriene A4 (LTA4) (McGee & Fitzpatrick 1985). LTA4H can also catalyse the hydrolysis of 5S,6S-epoxy-18(S)-HEPE to the 18(S) stereoisomer of resolvin E1 (18(S)-RvE1) (Oh et al. 2011). The E-resolvins are anti-inflammatory, pro-resolving, and non-phlogistic (that is, they mediate the clearance of leukocytes without eliciting an inflammatory response) (Serhan et al. 2008).
Reaction: 5(S)6-epoxy-18S-HEPE + H2O -> 18(S)-RvE1
Location: cytosol
Catalysed by: LTA4H:Zn2+, epoxide hydrolase activity (EC 3.3.2.10)
Where:
  18(S)-RvE1 = (18S)-resolvin E1(1-)
  LTA4H:Zn2+ = complex of LTA4H, Zn2+
References, PMID: 21206090, 18437155, 2995393
Leads to: step 7, step 6

(6) 18(S)-RvE1, E2 and E3 translocate from cytosol to extracellular region
To produce their pro-resolving effects, 18(S)-RvE1, E2 and E3 are released into the exudate of local inflammation sites (Serhan et al. 2000). The mechanism of translocation is unknown.
Reaction: 18(S)-RvE1,E2,E3 [cytosol] -> 18(S)-RvE1,E2,E3 [extracellular region]
Where:
  18(S)-RvE1,E2,E3 = any of 18(S)-RvE1, 18(S)-RvE2, RvE3
  18(S)-RvE2 = (18S)-resolvin E2(1-)
  RvE3 = resolvin E3
References, PMID: 11034610
Leads on, in another pathway, to: CMKLR1 binds Resolvin E1 (in Class A/1 (Rhodopsin-like receptors))

(7) HPGD dimer oxidises 18(S)-RvE1 to 18-oxo-RvE1
In human blood, the major metabolic products of RvE1 are 10,11-dihydro-RvE1, 18-oxo-RvE1, and 20-hydroxy-RvE1 (Hong et al. 2008). 18-oxo-RvE1, formed by dimeric 15-hydroxyprostaglandin dehydrogenase (HPGD dimer) in the presence of NAD+, is also the major metabolite formed in murine lung and has been demonstrated to be devoid of activity, representing a mode of RvE1 inactivation (Arita et al. 2006). The exact enzymes that catalyze the formation of the other RvE1 metabolites mentioned here are currently unknown.
Reaction: 18(S)-RvE1 + NAD -> NADH + 18-oxo-RvE1
Location: cytosol
Catalysed by: HPGD dimer, 15-hydroxyprostaglandin dehydrogenase (NAD+) activity (EC 1.1.1.141)
Where:
  18-oxo-RvE1 = 18-oxoresolvin E1(1-)
  HPGD dimer = complex of 2 HPGD
References, PMID: 16757471, 18292578

(8) 5-HEDH dehydrogenates 5(S)-Hp-18(S)-HpEPE to 18(S)-RvE2
An unknown dehydrogenase reduces 5(S)-hydroperoxy-18(S)-hydroxyeicosapentaenoic acid (5(S)-Hp-18(S)-HEPE) into the 18(S) stereoisomer of resolvin E2 (18(S)-RvE2). The unknown enzyme may be 5-hydroxyeicosanoid dehydrogenase (5-HEDH) or one similar to this (Patel et al. 2009). Human neutrophils biosynthesise RvE2 in greater amounts than RvE1, suggesting a significant role for RvE2 (Tjonahen et al. 2006, Oh et al. 2012).
Reaction: 5(S)-Hp-18(S)-HEPE + AH2 -> A + H2O + 18(S)-RvE2
Location: cytosol
Catalysed by: 5-hydroxyeicosanoid dehydrogenase, NADPH dehydrogenase activity (EC 1.6.99.1)
Where:
  AH2 = hydrogen donor
  A = hydrogen acceptor
References, PMID: 17114001, 19164464, 22450811

(9) ALOX15 oxidises 18(S)-HEPE to 18(S)-RvE3
Unlike resolvins E1 and E2, both of which are biosynthesised by neutrophils via the 5-lipoxygenase pathway, resolvin E3 (RvE3) is biosynthesised in eosinophils or resident macrophages via the 15-lipoxygenase (ALOX15) pathway. 18(S)-hydroxyeicosapentaenoic acid (18(S)-HEPE) is oxidised by ALOX15 (possibly through C13-hydrogen abstraction) into a number of dihydroxy-HEPEs including 17(R),18(S)-diHEPE (18(S)-RvE3) (Isobe et al. 2012, Isobe et al. 2013).
Reaction: O2 + 18(S)-HEPE -> RvE3
Location: cytosol
Catalysed by: ALOX15, arachidonate 15-lipoxygenase activity (EC 1.13.11.33)
References, PMID: 23293324, 22275352

Genes (5): ALOX15, ALOX5, GPX4, HPGD, LTA4H